MNXR202584: reaction in the MetaNetX namespace

Reaction: 3,5-dimethylcyclohexanone (MNXM1379592) + H(+) (MNXM1) + NH4(+) (MNXM729302) + NADPH (MNXM738702) = 3,5-dimethylcyclohexanamine (MNXM1379593) + NADP(+) (MNXM5) + H2O (WATER)
Mass and charge balanced.
Compounds:
- 3,5-dimethylcyclohexanone (MNXM1379592; chebi:195509), C8H14O, charge 0, SMILES CC1CC(=O)CC(C)C1
- H(+) (MNXM1; mnx:PROTON), H, charge 1, SMILES [H+]
- NH4(+) (MNXM729302; chebi:28938), H4N, charge 1, SMILES [H][N+]([H])([H])[H]
- NADPH (MNXM738702; chebi:57783), C21H26N7O17P3, charge -4, SMILES NC(=O)C1=CN([C@@H]2O[C@H](COP(=O)([O-])OP(=O)([O-])OC[C@H]3O[C@@H](N4C=NC5=C4N=CN=C5N)[C@H](OP(=O)([O-])[O-])[C@@H]3O)[C@@H](O)[C@H]2O)C=CC1
- 3,5-dimethylcyclohexanamine (MNXM1379593; chebi:195510), C8H18N, charge 1, SMILES CC1CC(C)CC([NH3+])C1
- NADP(+) (MNXM5; chebi:58349), C21H25N7O17P3, charge -3, SMILES NC(=O)C1=CC=C[N+]([C@@H]2O[C@H](COP(=O)([O-])OP(=O)([O-])OC[C@H]3O[C@@H](N4C=NC5=C4N=CN=C5N)[C@H](OP(=O)([O-])[O-])[C@@H]3O)[C@@H](O)[C@H]2O)=C1
- H2O (WATER; mnx:WATER), H2O, charge 0, SMILES [H]O[H]

The same reaction in each source database:
- Rhea 77051: 3,5-dimethylcyclohexanamine + NADP(+) + H2O = 3,5-dimethylcyclohexanone + NH4(+) + NADPH + H(+)
